Organism: Homo sapiens

Steps:

Step 1: Defective GLB1 does not hydrolyse a glycosaminoglycan
Failed reaction: it does not take place, and no products form. Normal inputs: H2O + Gal-GlcNAc(S)-Gal-GlcNAc(S)-Gal
Compartment: lysosomal lumen
Defective catalyst: GLB1 mutants, lacking its normal beta-galactosidase activity (EC 3.2.1.23)
Defects in beta-galactosidase (GLB1, MIM:611458) result in galactose moieties not being hydrolysed from keratan sulfate (KS) or the GAG linker chain, a tetrasccharide sequence required for some GAG biosyntheses to take place. Mucopolysaccharidosis IV B (MPSIVB, Morquio's syndrome B; MIM:253010) is the result of GLB1 deficiency.
GLB1 mutations causing severe phenotypes are R482C (Ishii et al. 1995), W509C (Oshima et al. 1991), Y83C (Santamaria et al. 2006) and W273L Paschke et al. 2001. Mild phenotypes where a partial loss of enzyme activity occurs can involve the mutants G438E, N484K, T500A (Bagshaw et al. 2002) and Y83H (Ishii et al. 1995). These mild phenotype mutants are not detailed here.
Where:
  Gal-GlcNAc(S)-Gal-GlcNAc(S)-Gal = beta-D-Galp-(1->4)-beta-D-GlcpNAc6S-(1->3)-beta-D-Galp-(1->4)-beta-D-GlcpNAc6S-(1->3)-D-Galp
  GLB1 mutants = any of GLB1 R482C, GLB1 W273L, GLB1 W509C, GLB1 Y83C
Evidence (PubMed): 11511921, 12393180, 16941474, 1928092, 7586649

Members (1): GLB1

Pathway: MPS IV - Morquio syndrome B (Keratin metabolism)
Reactome R-HSA-2206308

Part of: Mucopolysaccharidoses

Defects in beta-galactosidase (GLB1; MIM:611458) can result in GM1 gangliosidosis (GM1; MIM:230500) (Nishimoto et al. 1991) (not described here), with several phenotypes indicating mental deterioration, as well as in mucopolysaccharidosis IVB, a characteristic mucopolysaccharidosis with no neurological symptoms (Callahan 1999).
Mucopolysaccharidosis IVB (MPS IVB, Morquio's syndrome B; MIM:253010) is a rare, autosomal recessive mucopolysaccharide storage disease characterized by intracellular accumulation of keratan sulfate (KS), skeletal dysplasia and corneal clouding. There is no central nervous system involvement, intelligence is normal and there is increased KS excretion in urine (Suzuki et al. "Beta-galactosidase deficiency (beta-galactosidosis): GM1 gangliosidosis and Morquio B disease", p3775-3809 in Stryer et al. 2001). MPSIVB is caused by a defect in betagalactosidase (GLB1), which normally cleaves terminal galactosyl residues from glycosaminoglycans, gangliosides and glycoproteins. The GLB1 gene spans 62.5 kb and contains 16 exons (Oshima et al.1988, Santamaria et al. 2007) and maps to chromosome 3p21.33 (Takano & Yamanouchi 1993).
Evidence (PubMed): 3143362, 7693577, 17309651, 10571006, 1909089